Capsule polysaccharide biosynthesis in Mycobacterium tuberculosis (strain CDC 1551 / Oshkosh)

Class: Capsule biogenesis

Member: 1,4-alpha-glucan branching enzyme GlgB, gene glgB (MT1368), UniProt P9WN44, EC 2.4.1.18
  Transfers a segment of a (1->4)-alpha-D-glucan chain to a primary hydroxy group in a similar glucan chain.
  Function: Essential enzyme that catalyzes the formation of the alpha-1,6-glucosidic linkages in glucan chains by scission of a 1,4-alpha-linked oligosaccharide from growing alpha-1,4-glucan chains and the subsequent attachment of the oligosaccharide to the alpha-1,6 position. Is involved in the biosynthesis of both glycogen and capsular alpha-D-glucan (By similarity).
Member: Glucose-1-phosphate adenylyltransferase, gene glgC (MT1251), UniProt P9WN42, EC 2.7.7.27
  alpha-D-glucose 1-phosphate + ATP + H(+) = ADP-alpha-D-glucose + diphosphate [RHEA:12120]
  Function: Involved in the biosynthesis of ADP-glucose, a building block, required in the biosynthesis of maltose-1-phosphate (M1P) and in the elongation reactions to produce linear alpha-1,4-glucans. Catalyzes the reaction between ATP and alpha-D-glucose 1-phosphate (G1P) to produce pyrophosphate and ADP-Glc.
  Evidence for the pathway: curator inference
Member: Alpha-maltose-1-phosphate synthase, gene glgM (MT1250), UniProt P9WMZ0, EC 2.4.1.342
  ADP-alpha-D-glucose + alpha-D-glucose 1-phosphate = alpha-maltose 1-phosphate + ADP + H(+) [RHEA:50692]
  Evidence for the pathway: by similarity
Member: Trehalose synthase/amylase TreS, gene treS (MT0134), UniProt P9WQ18, EC 3.2.1.1, 5.4.99.16
  D-maltose = alpha,alpha-trehalose [RHEA:15145]
  Endohydrolysis of (1->4)-alpha-D-glucosidic linkages in polysaccharides containing three or more (1->4)-alpha-linked D-glucose units.
  Evidence for the pathway: by similarity
